Infant leukaemia
Key event 1254, AOP-Wiki

Level of organisation: Individual
Upstream events: MLL chromosomal translocation
Taxa (evidence): mammals (high)
Life stages: Birth to < 1 month (high)
Sex: Mixed (high)

Part of:
- Inhibitor binding to topoisomerase II leading to infant leukaemia (AOP 202, as adverse outcome)

How it works:
B cell Acute Lymphocytic Leukaemia (ALL) is the most frequent cancer in children. Infant leukaemia is a rare haematological disease with an incidence of 1 in 106 newborns, accounting for 10% of all B cell-ALLs in children younger than 15 years, manifesting soon after birth (<1 year) and displaying an intermediate prognosis except for some cytogenetic subgroups such as MLL -rearranged (MLL-r) B cell-ALL, which remains an outlier high-risk group having a poor prognosis (Sanjuan-Pla et al., 2015). Compared with the more frequent childhood leukaemias, infant leukaemia shows distinct features:
- An early neonatal manifestation suggests an in utero initiation as an ‘intrauterine developmental disease’ (Greaves, 2015; Sanjuan-Pla et al., 2015);
- Rearrangements of the MLL gene on the q23 band of chromosome 11 as the hallmark genetic abnormality (Joannides and Grimwade, 2010).
- However, MLL is not the only translocation gene. Whereas about 60–80% of infant ALL carry an MLL(Sam et al., 2012; Jansen et al., 2007), for infant acute myeloid leukaemia (AML) the percentage of MLL is lower than 40%;
- The MLL-r occurs at an early stage of development, with the target cells (still unidentified) being likely theHSPCs in foetal liver and/or pre-haematopoietic mesodermal foetal precursors (Bueno et al., 2009; Menendez et al., 2009);
- Infant MLL-r leukaemia has the least number of somatic mutations among all the sequenced cancers (1.3 vs 6.5/case; Andersson et al., 2015; Dobbins et al., 2013), pointing to the lack of a “second hit” assumed in the classic carcinogenesis paradigm.
The overall scientific evidence, including the stable genome of patients, suggests that infant leukaemia originates from one “big-hit” occurring during a critical developmental window of HSPC vulnerability (Andersson et al., 2013; Greaves, 2015). In contrast to the “two-hit” model of the adult and childhood leukaemias, infant leukaemia is a developmental disorder where the differentiation arrest and clonal expansion are a direct consequence of in utero MLL translocation in target HSPCs. Even if MLL is not present in 100% of infant leukaemias, the ‘MLL rearranged (MLL-r) infant leukaemia’, especially MLL-r B-ALL, is taken here as a model for the disease principally because of the quantity of scientific evidence.
Clinically,IFL is characterised by symptoms of leukaemia – thrombocytopenia resulting in sensitivity to bruising and bleeding, anaemia with pallor and fatigue, neutropenia associated with increased susceptibility to infections – are principally due to the displacement of the normal haematopoiesis by expansion of leukaemia cells. Leukemic infiltration of the brain is common at diagnosis of the infant leukaemia (Hunger and Mulligham, 2015).

How it is measured or detected:
Haematological methods – identification of leukaemia cells and routine blood cell counts; observations of clinical symptoms.
Following clinical diagnosis, methods for refined diagnosis include bone marrow aspirates for immunophenotypic analyses and cytogenetic assays for molecular stratification.
The carcinogenicity assays and the extended one generation test (OECD TG 443) include endpoints that can potentially explore the AO; however, considerations should be made on the specificity of the disease to humans. Indeed, IFL, as such, is not an animal disease and never reported as chemically induced outcome in cancerogenesis studies. Regarding the cancerogenesis studies, it should however be noted that they are generally performed in young adult animals and protocol including the treatment of the dams from the mating period are not common. for this reason, the sensitivity of the cancerogenesis study to capture this hazard is at its best unknown.

Taxonomic applicability:
Infant leukaemia is a paediatric leukaemia likely resulting from gene-environmental interactions. The limited data available suggest that dietary and environmental exposure to substances targeting topoisomerases together with reduced ability of the foetus or their mother to detoxify such compounds because of the polymorphic variants of given genes could contribute to the development of this AO (Hernadez et al. 2016).
In animals the disease is not known and artificial animal models able to reproduce the disease have limitations. Bardini et al (2015) has however developed a xenograft mouse model with patient MLL-AF4-involving leukoblasts transplanted.

References:
Bardini M, Woll PS, Corral L, Luc S, Wittmann L, Ma Z, Lo Nigro L, Basso G, Biondi A, Cazzaniga G, Jacobsen SE. Clonal variegation and dynamic competition of leukemia-initiating cells in infant acute lymphoblastic leukemia with MLL rearrangement. Leukemia. 2015 Jan;29(1):38-50. doi: 10.1038/leu.2014.154.
Bueno C, Catalina P, Melen GJ, Montes R, Sanchez L, Ligero G, Garcia-Perez JL, Menendez P. Etoposide induces MLL rearrangements and other chromosomal abnormalities in human embryonic stem cells. Carcinogenesis 2009; 30(9): 1628-1637. doi: 10.1093/carcin/bgp169.
Ezoe S. Secondary leukemia associated with the anti-cancer agent, etoposide, a topoisomerase II inhibitor. Int J Environ Res Public Health. 2012 Jul;9(7):2444-53. doi: 10.3390/ijerph9072444.
Gole B, Wiesmüller L. Leukemogenic rearrangements at the mixed lineage leukemia gene (MLL)-multiple rather than a single mechanism. Front Cell Dev Biol. 2015 Jun 25;3:41. doi: 10.3389/fcell.2015.00041.
Hernandez A and Menendez P. Linking pesticide exposure with pediatric leukemia: potential underlying mechanisms. Int J Mol Sci 2016; 17: 461.
Hunger SP, Mullighan CG. Acute Lymphoblastic Leukemia in Children. N Engl J Med 2015; 73: 1541-1552.
Li Z, Sun B, Clewell RA, Adeleye Y, Andersen ME, Zhang Q. Dose-response modeling of etoposide-induced DNA damage response. Toxicol Sci. 2014 Feb;137(2):371-84. doi: 10.1093/toxsci/kft259.
Moneypenny CG, Shao J, Song Y, Gallagher EP. MLL rearrangements are induced by low doses of etoposide in human fetal hematopoietic stem cells. Carcinogenesis. 2006; 27(4):874–81. Epub 2005/12/27. doi: 10.1093/carcin/bgi322
Pendleton M, Lindsey RH Jr, Felix CA, Grimwade D, Osheroff N. Topoisomerase II and leukemia. Ann N Y Acad Sci. 2014 Mar;1310:98-110. doi: 10.1111/nyas.12358.